EC 1.8.4.11: peptide-methionine (S)-S-oxide reductase (BRENDA) (part 10 of 12)

Crystal structure:
- 1-Cys type selenoprotein MsrA at 1.61.8 A, including the reduced, oxidized (sulfenic acid), and substrate-bound forms. The overall structure folds into a catalytic domain and a helical domain absent from other known MsrA structures. The side chain length of residue Glu55 is critical for its proton donor function; Alkaliphilus oremlandii [Lee 2014]
- 15-50 mg/ml purified recombinant MsrA in 50 mM Tris-HCl, pH 8.0, 2 mM EDTA, and 10 mM DTT, hanging drop vapour diffusion method, droplet size is 0.004-0.008 ml, equal volumes of protein and precipitant solution, X-ray diffraction structure determination and analysis at 1.9 A resolution; Escherichia coli [Tete-Favier 2000]
- crystals are obtained using the microbatch-under-oil method, four structures of the MsrA domain of the PilB protein from Neisseria meningitidis, representative of four catalytic intermediates of the MsrA catalytic cycle, are determined by X-ray crystallography; Neisseria meningitidis [Ranaivoson 2008]
- molecular modeling. The conserved residue Glu99 is buried in the Met-S-(O) groove, which might contribute to the correct placing of substrates. Residue Asp134 does not form hydrogen bonds with the substrates but only within the enzyme; Aspergillus nidulans [Zhu 2016]
- single crystals of recombinant N-terminally 10His-tagged enzyme MsrA complexed with protein-bound methionine, hanging drop method, 30 mg/ml protein in 25 mM Tris-HCl, pH 8.0, 1 mM EDTA, 1 mM tris(carboxyethyl)phosphine hydrochloride, precipitant solution contains 2.0 M sodium formate, 0.1 M sodium citrate, pH 6.0, 4°C, 1 week, prior to data collection, crystals are soaked in 6.3 M sodium formate, 0.1 M sodium citrate, pH 6.0, for 2 min, and are flash-cooled, X-ray diffraction structure determination and analysis at 1.5 A resolution, polycrystalline clusters are obtained by sitting drop vapor diffusion method; Mycobacterium tuberculosis [Taylor 2003]
- sitting drop vapor diffusion method, crystal structure of HpMsrAB C44S/C318S at 2.2 A, which shows that a linker region (Hpiloop, 193-205) between two domains interacts with each HpMsrA or HpMsrB domain via three salt bridges (E193-K107, D197-R103, and K200-D339); Helicobacter pylori [Kim 2021]
- structure of dimeric MsrA to 2.9 A resolution, having the dimer interface around the two catalytic Cys16 residues. A central cone-shaped hole is present in the surface model of dimeric structure, and the two Cys16 residues constitute the base of the hole; Alkaliphilus oremlandii [Lee 2015]
- three-dimensional structure of MsrA in complex with AcMetSONHMe obtained by X-ray crystallography; Neisseria meningitidis [Boschi-Muller 2008]
- to 2.3 A resolution, in presence and absence of dithiothreitol; Treponema denticola [Han 2016]

Cloning:
- 3 genes msrA and 1 gene msrB form an operon, one of the 3 msrA genes is fused to the msrB gene, genetic organization and regulation, overview; Staphylococcus aureus [Ezraty 2005]
- chromosome 1 contains 1 gene msrA, chromosome 2 contains 1 gene msrA; Vibrio cholerae serotype O1 [Ezraty 2005]
- complementation of the msrA1/msrA2 double mutant with the msr1 construct, promotor exchange between msrA1 and msrA2; Staphylococcus aureus [Singh 2003]
- DNA and amino acid sequence determination and analysis, expression in Escherichia coli; Secale cereale [In 2005]
- Drosophila line overexpresses both human alpha-synuclein and MSRA; Homo sapiens [Wassef 2007]
- expresion in Escherichia coli BL-21 Star (DE3); Helicobacter pylori [Kim 2021]
- expressed in Escherichia coli; Rattus norvegicus [Le 2009]
- expressed in Escherichia coli BL21(DE3) cells; Clostridium sp., Saccharomyces cerevisiae, Trypanosoma cruzi, Gracilaria gracilis, Mus musculus, Solanum lycopersicum [Kim 2009, Kwak 2010, Arias 2010, Kwak 2012, Couturier 2012, Lim 2013, Dai 2012]
- expressed in Escherichia coli strain BL21 (DE3); Nicotiana tabacum [Liu 2013]
- expression analysis in suncellular fractions of melanocytes, overview; Homo sapiens [Schallreuter 2006]
- expression His-tagged MsrA in Escherichia coli; Campylobacter jejuni [Atack 2008]
- expression in Escherichia coli; Neisseria meningitidis, Homo sapiens, Mus musculus [Ranaivoson 2008, Kim 2016]
- expression in Escherichia coli BL21 (DE3); Trypanosoma brucei brucei [Guerrero 2017]
- expression in Escherichia coli BL21 (DE3) fused to a 6His-MBP; Leptospira interrogans [Sasoni 2021]
- expression in Escherichia coli BL21 (DE3) fused to an N-terminal 6Histag; Leptospira interrogans [Sasoni 2021]
- expression in Escherichia coli BL21(DE3); Pseudomonas monteilii, Pseudomonas alcaliphila [Peng 2018, Yang 2019]
- expression inm Escherichia coli, recombinant proteins corresponding to MsrABTk and the individual domains (MsrATk and MsrBTk) are produced; Thermococcus kodakarensis [Fukushima 2007]
- expression of GFP-tagged wild-type MsrA and several GFP-tagged deletion mutants in several mammalian cell lines, overview, expression of His-tagged wild-type and DELTA(1-22) deletion mutant in Escherichia coli strain M15; Homo sapiens [Hansel 2002]
- expression of His-tagged wild-type and mutant enzymes in Escherichia coli; Saccharomyces cerevisiae [Moskovitz 2000]
- expression of MsrA in Escherichia coli strain BL21(DE3); Rattus norvegicus [Vougier 2004]
- expression of the plastidic isozyme pPMSR in Escherichia coli strain BL21(DE3) without the chloroplast signal sequence; Arabidopsis thaliana [Gustavsson 2002]
- expression of wild-type and mutant MsrAs in Escherichia coli strain BE002; Neisseria meningitidis [Antoine 2003]
- functional overexpression of EGFP-tagged MSRA in PC-12 cells using adenovirus-mediated gene transfer protecting the cells against apoptosis caused by hyperoxia, overview; Bos taurus [Yermolaieva 2004]
- gene bmsrA, expression of GFP-tagged enzyme in syncytial blastoderm-stage embryos of Drosophila melanogaster; Bos taurus [Ruan 2002]
- gene msr or pilB, DNA sequence determination and analysis; Neisseria gonorrhoeae [Weissbach 2005]
- gene msrA; Escherichia coli [Weissbach 2002]
- gene msrA, DNA and amino acid sequence determination and analysis; Aggregatibacter actinomycetemcomitans [Mintz 2002]
- gene msrA, DNA and amino acid sequence determination and analysis, determination of expression pattern; Xanthomonas campestris [Vattanaviboon 2005]
- gene msrA, DNA and amino acid sequence determination and analysis, expression analysis, co-expression of A-type potassium channel ShC/B and MsrA in Xenopus laevis oocytes significantly accelerating the inactivation of the channel protein, functional expression of MsrA as GST-fusion protein in Escherichia coli strain BL21; Homo sapiens [Kuschel 1999]
- gene msrA, DNA and amino acid sequence determination and analysis, expression in an msrA-deficient Escherichia coli mutant strain Tn903::msrA conferring resistance against oxidative damage from reactive nitrogen intermediates; Mycobacterium tuberculosis [St.John 2001]
- gene msrA, DNA and amino acid sequence determination and analysis, expression of His6-tagged MsrA in Escherichia coli strain BL21; Dickeya chrysanthemi [El Hassouni 1999]
- gene msrA, DNA and amino acid sequence determination and analysis, recombinant expression, functional overexpression of MsrB from gene msrB or yeaA; Escherichia coli [Weissbach 2005]
- gene msrA, DNA and amino acid sequence determination and analysis, recombinant expression, overexpression of MsrA leads to increased resistance to reactive oxygen species; Bos taurus [Weissbach 2005]
- gene msrA, expression in an msrA-deficient Escherichia coli mutant strain Tn903::msrA conferring resistance against oxidative damage from reactive nitrogen intermediates; Escherichia coli [St.John 2001]
- gene msrA, expression in Escherichia coli as GST-fusion protein; Streptococcus pneumoniae [Wizemann 1996]
- gene msrA, expression in Escherichia coli strain BL21(DE3) as His-tagged enzyme; Escherichia coli [Grimaud 2001]
- gene msrA, expression in Escherichia coli strain BL21(DE3) as N-terminally His-tagged enzyme, the HIs-tag does not influence enzyme activity; Caenorhabditis elegans [Lee 2005]
- gene msrA, expression in strain B834(DE3); Escherichia coli [Tete-Favier 2000]
- gene msrA, genetic structure, DNA and amino acid sequence determination and analysis, expression of isozymes MsrA1-3 in ARPE cells in the cytosol and in mitochondria; Macaca mulatta [Lee 2006]
- gene msrA, located in the chromosome at 95.69 min, respectively, recombinant expression of msrA, regulation mechanism of gene expression, overview; Escherichia coli [Ezraty 2005]
- gene msrA, msrA promoter and calcium phopsholipid binding protein, CPBP, form a complex and enhance msrA expression in absence of presence of H2O2, cytosolic thioredoxins 1 and 2 are involved in the regulation, overview; Saccharomyces cerevisiae [Hanbauer 2006]
- gene msrA, subcloning in Escherichia coli, stable functional overexpression of MsrA in Saccharomyces cerevisiae and human T cells; Saccharomyces cerevisiae [Moskovitz 1998]
- gene pilB, expression in Escherichia coli; Neisseria gonorrhoeae [Wizemann 1996]
- genes msrA and msrB are translationally fused; Neisseria gonorrhoeae [Ezraty 2005]
- genes msrA and msrB, EC 1.8.4.12, form an operon; Bacillus subtilis [Ezraty 2005]
- genes msrA and msrB, methionine S-oxide reductase (R-form oxidizing), are translationally fused; Neisseria meningitidis [Ezraty 2005]
- genomic structure, alternative splicing variants, overview; Homo sapiens, Drosophila melanogaster [Kim 2006]
- genomic structure, alternative splicing variants, overview, expression of GFP-tagged and/or His-tagged mitochondrial and cytosolic MsrAs in CV-1 cells; Mus musculus [Kim 2006]
- human MOLT-4 cell line are stably transfected with the pLXSN retroviral expression vector based on the Moloney murine leukemia virus and Moloney murine sarcoma virus to generate a replication-deficient recombinant retrovirus containing the rat MsrA and the human MsrB2 cDNA. The oxidized protein repair enzymes MsrA and MsrB2, when overexpressed in the cells, are able to counteract the zinc-mediated damaging effects; Homo sapiens [Cabreiro 2009]
- locus At2g18030, isozyme PMSRA5, DNA and amino acid sequence determination and analysis, phylogenetic tree, expression in Escherichia coli strain BL21(DE3), prediction of cis-elements in the promoter, overview; Arabidopsis thaliana [Romero 2006]
- locus At4g25130, isozyme PMSRA4, DNA and amino acid sequence determination and analysis, phylogenetic tree, expression of His-tagged isozyme PMSRA4 in Escherichia coli, prediction of cis-elements in the promoter, overview; Arabidopsis thaliana [Romero 2006]
- locus At5g07460, isozyme PMSRA2, DNA and amino acid sequence determination and analysis, phylogenetic tree, prediction of cis-elements in the promoter, overview; Arabidopsis thaliana [Romero 2006]
- locus At5g07470, isozyme PMSRA3, DNA and amino acid sequence determination and analysis, phylogenetic tree, expression of His-tagged isozyme PMSRA3 in Escherichia coli, prediction of cis-elements in the promoter, overview; Arabidopsis thaliana [Romero 2006]
- locus At5g61640, isozyme PMSRA1, DNA and amino acid sequence determination and analysis, phylogenetic tree, prediction of cis-elements in the promoter, overview; Arabidopsis thaliana [Romero 2006]
- mitochondrial and cytosolic isozymes are encoded by a single gene; Rattus norvegicus [Vougier 2003]
- mitochondrial and cytosolic isozymes are encoded on a single gene with 2 initiations sites, delivering an N-terminal signal peptide to the mitochondrial enzyme form; Rattus norvegicus [Petropoulos 2005]
- mrsA1, and msrA2 are transcribed as polycistronic transcript, overexpression of MsrA1, and MsrA2 as His-tagged proteins in Escherichia coliBL21(DE3); Staphylococcus aureus [Moskovitz 2002]
- msr gene, DNA sequence determination and analysis, subcloning in Escherichia coli strain DH5-alpha, functional complementation of the enzyme-deficient mutant with the wild-type gene; Helicobacter pylori [Alamuri 2004]
- msrA, DNA and amino acid sequence determination and analysis, expression of C-terminally His-tagged or GFP-tagged wild-type or truncated MsrA in Escherichia coli strain BL21(DE3), expression of MsrA isozymes in Saccharomyces cerevisiae, subcellular localization of the recombinant enzymes in cytosol and mitochondria, overview; Mus musculus [Kim 2005]
- overexpression of bovine MsrA in Drosophila extends lifespan by 70%, as well as increased resistance to paraquat-induced oxidative stress; Bos taurus [Kim 2007]
- overexpression of His10-tagged MsrA in Escherichia coli strain BL21(DE3); Mycoplasma genitalium [Dhandayuthapani 2001]
- overexpression of msrA gene in HLE cells protects against oxidative stress, while silencing of the gene by short interfering RNA-targeted gene silencing method renders the lens epithelial cells more sensitive to oxidative stress damage; Homo sapiens [Kantorow 2004]
- overexpression of MsrA in a yeast strain, expression of MsrA as N-terminally 6His-tagged protein in Escherichia coli strain BL-21; Saccharomyces cerevisiae [Koc 2004]
- overexpression of MsrA in T-lymphocytes and PC12 cells leads to increased resistance of the cells to reactive oxygen species and apoptotic death; Homo sapiens [Weissbach 2005]
- overexpression of MsrA leads to increased resistance to reactive oxygen species; Mus musculus [Weissbach 2005]
- overexpression of N-terminally 10His-tagged enzyme MsrA in Escherichia coli strain Bl21(DE3); Mycobacterium tuberculosis [Taylor 2003]
- overexpression of N-terminally His-tagged wild-type and mutant MsrAs in Escherichia coli; Bos taurus [Lowther 2000]
- overexpression of the full length tandem enzyme, the MsrA, and the MsrB domains, all His-tagged, in Escherichia coli; Neisseria gonorrhoeae [Lowther 2002]
- overexpression of wild-type and mutant enzymes in Escherichia coli; Neisseria meningitidis [Olry 2002]
- the chromosome contains 2 copies of gene msrA, a plasmid harbors 1 copy of gene msrA; Sinorhizobium meliloti [Ezraty 2005]

Purification:
- Co2+-IDA-Sepharose column chromatography; Trypanosoma cruzi [Arias 2010]
- DEAE column chromatography, phenyl Sepharose column chromatography, and ACA 44 gel filtration; Gracilaria gracilis [Couturier 2012]
- MsrA from cytosolic and mitochondrial fractions; Rattus norvegicus [Vougier 2003]
- native enzyme by ammonium sulfate fractionation, dialysis, anion exchange chromatography, and gel filtration; Escherichia coli [Brot 1981]
- native enzyme partially from retina by subcellular fractionation; Macaca mulatta [Lee 2006]
- Ni-NTA column chromatography; Mus musculus [Lim 2013]
- Ni2+ affinity resin column chromatography; Nicotiana tabacum [Liu 2013]
- partially; Escherichia coli [Moskovitz 2000]
- partially by subcellular fractionation; Homo sapiens [Schallreuter 2006]
- partially, cell fragmentation; Bos taurus [Etienne 2003]
- purification of chloroplasts from wild-type and transgenic plants; Arabidopsis thaliana [Romero 2004]
- recombinant enzyme from Escherichia coli; Secale cereale [In 2005]
- recombinant His-tagged enzyme from Escherichia coli strain BL21(DE3); Escherichia coli [Grimaud 2001]
- recombinant His-tagged full length tandem enzyme, MsrA, and MsrB domains from Escherichia coli, tags are removed by thrombin digestion; Neisseria gonorrhoeae [Lowther 2002]
- recombinant His-tagged isozyme PMSRA3 from Escherichia coli by nickel affinity chromatography; Arabidopsis thaliana [Romero 2006]
- recombinant His-tagged isozyme PMSRA4 from Escherichia coli by nickel affinity chromatography; Arabidopsis thaliana [Romero 2006]
- recombinant His-tagged MsrA from Escherichia coli strain BL21(DE3) by nickel affinity and ion exchange chromatography, 425fold; Caenorhabditis elegans [Lee 2005]
- recombinant His-tagged MsrA1, and MsrA2 from Escherichia coli by nickel affinity chromatography; Staphylococcus aureus [Moskovitz 2002]
- recombinant His-tagged wild-type and DELTA(1-22) deletion mutant from Escherichia coli strain M15 by nickel affinity chromatography; Homo sapiens [Hansel 2002]
- recombinant His-tagged wild-type and mutant enzymes from Escherichia coli; Saccharomyces cerevisiae [Moskovitz 2000]
- recombinant His10-tagged MsrA from Escherichia coli strain BL21(DE3) by nickel affinity chromatography; Mycoplasma genitalium [Dhandayuthapani 2001]
- recombinant His6-tagged MsrA from Escherichia coli strain BL21 by nickel affinity chromatography to homogeneity; Dickeya chrysanthemi [El Hassouni 1999]
- recombinant MsrA; Escherichia coli [Etienne 2003]
- recombinant MsrA from Escherichia coli strain BL21(DE3); Rattus norvegicus [Vougier 2004]
- recombinant MsrA from strain B834(DE3); Escherichia coli [Tete-Favier 2000]
- recombinant N-terminally 10His-tagged enzyme MsrA from Escherichia coli strain Bl21(DE3) by nickel affinity chromatography; Mycobacterium tuberculosis [Taylor 2003]
- recombinant N-terminally His-tagged wild-type and mutant MsrAs from Escherichia coli by nickel affinity chromatography and dialysis; Bos taurus [Lowther 2000]
- recombinant plastidic isozyme pPMSR from Escherichia coli strain BL21(DE3); Arabidopsis thaliana [Gustavsson 2002]
- recombinant wild-type and mutant MsrAs from Escherichia coli strain BE002; Neisseria meningitidis [Antoine 2003]
- Talon-metal affinity column chromatography; Saccharomyces cerevisiae [Kwak 2010]
- Talon-metal affinity resin chromatography; Clostridium sp. [Kim 2009]

References:
[Grimaud 2001] Grimaud, R.; Ezraty, B.; Mitchell, J.K.; Lafitte, D.; Briand, C.; Derrick, P.J.; Barras, F. Repair of oxidized proteins: identification of a new methionine sulfoxide reductase (2001), J. Biol. Chem., 276, 48915-48920.
[Brot 1981] Brot, N.; Weissbach, L.; Werth, J.; Weissbach, H. Enzymatic reduction of protein-bound methionine sulfoxide (1981), Proc. Natl. Acad. Sci. USA, 78, 2155-2158.
[Wizemann 1996] Wizemann, T.M.; Moskovitz, J.; Pearce, B.J.; Cundell, D.; Arvidson, C.G.; So, M.; Weissbach, H.; Brot, N.; Masure, H.R. Peptide methionine-sulfoxide reductase contributes to the maintenance of adhesions in three major pathogens (1996), Proc. Natl. Acad. Sci. USA, 93, 7985-7990.
[Moskovitz 2000] Moskovitz, J.; Poston, J.M.; Berlett, B.S.; Nosworthy, N.J.; Szczepanowski, R.; Stadtman, E.R. Identification and characterization of a putative active site for peptide methionine sulfoxide reductase (MsrA) and its substrate stereospecificity (2000), J. Biol. Chem., 275, 14167-14172.
[Lowther 2000] Lowther, W.T.; Brot, N.; Weissbach, H.; Honek, J.F.; Matthews, B.W. Thiol-disulfide exchange is involved in the catalytic mechanism of peptide methionine sulfoxide reductase (2000), Proc. Natl. Acad. Sci. USA, 97, 6463-6468.
[St.John 2001] St.John, G.; Brot, N.; Ruan, J.; Erdjument-Bromage, H.; Tempst, P.; Weissbach, H.; Nathan, C. Peptide methionine sulfoxide reductase from Escherichia coli and Mycobacterium tuberculosis protects bacteria against oxidative damage from reactive nitrogen intermediates (2001), Proc. Natl. Acad. Sci. USA, 98, 9901-9906.
[Dhandayuthapani 2001] Dhandayuthapani, S.; Blaylock, M.W.; Bebear, C.M.; Rasmussen, W.G.; Baseman, J.B. Peptide methionine sulfoxide reductase (MsrA) is a virulence determinant in Mycoplasma genitalium (2001), J. Bacteriol., 183, 5645-5650.
[Ruan 2002] Ruan, H.; Tang, X.D.; Chen, M.L.; Joiner, M.A.; Sun, G.; Brot, N.; Weissbach, H.; Heinemann, S.H.; Iverson, L.; Wu, C.F.; Hoshi, T. High-quality life extension by the enzyme peptide methionine sulfoxide reductase (2002), Proc. Natl. Acad. Sci. USA, 99, 2748-2753.
[Olry 2002] Olry, A.; Boschi-Muller, S.; Marraud, M.; Sanglier-Cianferani, S.; Van Dorsselear, A.; Branlant, G. Characterization of the methionine sulfoxide reductase activities of PILB, a probable virulence factor from Neisseria meningitidis (2002), J. Biol. Chem., 277, 12016-12022.
[Hansel 2002] Hansel, A.; Kuschel, L.; Hehl, S.; Lemke, C.; Agricola, H.J.; Hoshi, T.; Heinemann, S.H. Mitochondrial targeting of the human peptide methionine sulfoxide reductase (MSRA), an enzyme involved in the repair of oxidized proteins (2002), FASEB J., 16, 911-913.
[Weissbach 2002] Weissbach, H.; Etienne, F.; Hoshi, T.; Heinemann, S.H.; Lowther, W.T.; Matthews, B.; St John, G.; Nathan, C.; Brot, N. Peptide methionine sulfoxide reductase: structure, mechanism of action, and biological function (2002), Arch. Biochem. Biophys., 397, 172-178.
[Lee 2005] Lee, B.C.; Lee, Y.K.; Lee, H.J.; Stadtman, E.R.; Lee, K.H.; Chung, N. Cloning and characterization of antioxidant enzyme methionine sulfoxide-S-reductase from Caenorhabditis elegans (2005), Arch. Biochem. Biophys., 434, 275-281.
[Moskovitz 2002] Moskovitz, J.; Singh, V.K.; Requena, J.; Wilkinson, B.J.; Jayaswal, R.K.; Stadtman, E.R. Purification and characterization of methionine sulfoxide reductases from mouse and Staphylococcus aureus and their substrate stereospecificity (2002), Biochem. Biophys. Res. Commun., 290, 62-65.
[Etienne 2003] Etienne, F.; Resnick, L.; Sagher, D.; Brot, N.; Weissbach, H. Reduction of Sulindac to its active metabolite, sulindac sulfide: assay and role of the methionine sulfoxide reductase system (2003), Biochem. Biophys. Res. Commun., 312, 1005-1010.
[Vougier 2003] Vougier, S.; Mary, J.; Friguet, B. Subcellular localization of methionine sulphoxide reductase A (MsrA): evidence for mitochondrial and cytosolic isoforms in rat liver cells (2003), Biochem. J., 373, 531-537.
[Weissbach 2005] Weissbach, H.; Resnick, L.; Brot, N. Methionine sulfoxide reductases: history and cellular role in protecting against oxidative damage (2005), Biochim. Biophys. Acta, 1703, 203-212.
[Ezraty 2005] Ezraty, B.; Aussel, L.; Barras, F. Methionine sulfoxide reductases in prokaryotes (2005), Biochim. Biophys. Acta, 1703, 221-229.
[Petropoulos 2005] Petropoulos, I.; Friguet, B. Protein maintenance in aging and replicative senescence: a role for the peptide methionine sulfoxide reductases (2005), Biochim. Biophys. Acta, 1703, 261-266.
[Taylor 2003] Taylor, A.B.; Benglis, D.M., Jr.; Dhandayuthapani, S.; Hart, P.J. Structure of Mycobacterium tuberculosis methionine sulfoxide reductase A in complex with protein-bound methionine (2003), J. Bacteriol., 185, 4119-4126.
[Antoine 2003] Antoine, M.; Boschi-Muller, S.; Branlant, G. Kinetic characterization of the chemical steps involved in the catalytic mechanism of methionine sulfoxide reductase A from Neisseria meningitidis (2003), J. Biol. Chem., 278, 45352-45357.
[Vougier 2004] Vougier, S.; Mary, J.; Dautin, N.; Vinh, J.; Friguet, B.; Ladant, D. Essential role of methionine residues in calmodulin binding to Bordetelle pertussis adenylate cyclase, as probed by selective oxidation and repair by the peptide methionine sulfoxide reductases (2004), J. Biol. Chem., 279, 30210-30218.
[Singh 2003] Singh, V.K.; Moskovitz, J. Multiple methionine sulfoxide reductase genes in Staphylococcus aureus: expression of activity and roles in tolerance of oxidative stress (2003), Microbiology, 149, 2739-2747.
[Alamuri 2004] Alamuri, P.; Maier, R.J. Methionine sulphoxide reductase is an important antioxidant enzyme in the gastric pathogen Helicobacter pylori (2004), Mol. Microbiol., 53, 1397-1406.
[Lowther 2002] Lowther, W.T.; Weissbach, H.; Etienne, F.; Brot, N.; Matthews, B.W. The mirrored methionine sulfoxide reductases of Neisseria gonorrhoeae pilB (2002), Nat. Struct. Biol., 9, 348-352.
[Gustavsson 2002] Gustavsson, N.; Kokke, B.P.; Harndahl, U.; Silow, M.; Bechtold, U.; Poghosyan, Z.; Murphy, D.; Boelens, W.C.; Sundby, C. A peptide methionine sulfoxide reductase highly expressed in photosynthetic tissue in Arabidopsis thaliana can protect the chaperone-like activity of a chloroplast-localized small heat shock protein (2002), Plant J., 29, 545-553.
[Romero 2004] Romero, H.M.; Berlett, B.S.; Jensen, P.J.; Pell, E.J.; Tien, M. Investigations into the role of the plastidial peptide methionine sulfoxide reductase in response to oxidative stress in Arabidopsis (2004), Plant Physiol., 136, 3784-3794.
[In 2005] In, O.; Berberich, T.; Romdhane, S.; Feierabend, J. Changes in gene expression during dehardening of cold-hardened winter rye (Secale cereale L.) leaves and potential role of a peptide methionine sulfoxide reductase in cold-acclimation (2005), Planta, 220, 941-950.
[Koc 2004] Koc, A.; Gasch, A.P.; Rutherford, J.C.; Kim, H.Y.; Gladyshev, V.N. Methionine sulfoxide reductase regulation of yeast lifespan reveals reactive oxygen species-dependent and -independent components of aging (2004), Proc. Natl. Acad. Sci. USA, 101, 7999-8004.
[Kantorow 2004] Kantorow, M.; Hawse, J.R.; Cowell, T.L.; Benhamed, S.; Pizarro, G.O.; Reddy, V.N.; Hejtmancik, J.F. Methionine sulfoxide reductase A is important for lens cell viability and resistance to oxidative stress (2004), Proc. Natl. Acad. Sci. USA, 101, 9654-9659.
[Tete-Favier 2000] Tete-Favier, F.; Cobessi, D.; Leonard, G.A.; Azza, S.; Talfournier, F.; Boschi-Muller, S.; Branlant, G.; Aubry, A. Crystallization and preliminary X-ray diffraction studies of the peptide methionine sulfoxide reductase from Escherichia coli (2000), Acta Crystallogr. Sect. D, 56, 1194-1197.
[Schallreuter 2006] Schallreuter, K.U.; Rubsam, K.; Chavan, B.; Zothner, C.; Gillbro, J.M.; Spencer, J.D.; Wood, J.M. Functioning methionine sulfoxide reductases A and B are present in human epidermal melanocytes in the cytosol and in the nucleus (2006), Biochem. Biophys. Res. Commun., 342, 145-152.
[Kim 2005] Kim, H.Y.; Gladyshev, V.N. Role of structural and functional elements of mouse methionine-S-sulfoxide reductase in its subcellular distribution (2005), Biochemistry, 44, 8059-8067.
[Kim 2006] Kim, H.Y.; Gladyshev, V.N. Alternative first exon splicing regulates subcellular distribution of methionine sulfoxide reductases (2006), BMC Mol. Biol., 7, 11.
[Lee 2006] Lee, J.W.; Gordiyenko, N.V.; Marchetti, M.; Tserentsoodol, N.; Sagher, D.; Alam, S.; Weissbach, H.; Kantorow, M.; Rodriguez, I.R. Gene structure, localization and role in oxidative stress of methionine sulfoxide reductase A (MSRA) in the monkey retina (2006), Exp. Eye Res., 82, 816-827.
[Kuschel 1999] Kuschel, L.; Hansel, A.; Schonherr, R.; Weissbach, H.; Brot, N.; Hoshi, T.; Heinemann, S.H. Molecular cloning and functional expression of a human peptide methionine sulfoxide reductase (hMsrA) (1999), FEBS Lett., 456, 17-21.
[Hanbauer 2006] Hanbauer, I.; Moskovitz, J. The yeast cytosolic thioredoxins are involved in the regulation of methionine sulfoxide reductase A (2006), Free Radic. Biol. Med., 40, 1391-1396.
[Vattanaviboon 2005] Vattanaviboon, P.; Seeanukun, C.; Whangsuk, W.; Utamapongchai, S.; Mongkolsuk, S. Important role for methionine sulfoxide reductase in the oxidative stress response of Xanthomonas campestris pv. phaseoli (2005), J. Bacteriol., 187, 5831-5836.
[Mintz 2002] Mintz, K.P.; Moskovitz, J.; Wu, H.; Fives-Taylor, P.M. Peptide methionine sulfoxide reductase (MsrA) is not a major virulence determinant for the oral pathogen Actinobacillus actinomycetemcomitans (2002), Microbiology, 148, 3695-3703.
[Romero 2006] Romero, H.M.; Pell, E.J.; Tien, M. Expression profile analysis and biochemical properties of the peptide methionine sulfoxide reductase A (PMSRA) gene family in Arabidopsis (2006), Plant Sci., 170, 705-714.
[Yermolaieva 2004] Yermolaieva, O.; Xu, R.; Schinstock, C.; Brot, N.; Weissbach, H.; Heinemann, S.H.; Hoshi, T. Methionine sulfoxide reductase A protects neuronal cells against brief hypoxia/reoxygenation (2004), Proc. Natl. Acad. Sci. USA, 101, 1159-1164.
[Moskovitz 1998] Moskovitz, J.; Flescher, E.; Berlett, B.S.; Azare, J.; Poston, J.M.; Stadtman, E.R. Overexpression of peptide-methionine sulfoxide reductase in Saccharomyces cerevisiae and human T cells provides them with high resistance to oxidative stress (1998), Proc. Natl. Acad. Sci. USA, 95, 14071-14075.
[El Hassouni 1999] El Hassouni, M.; Chambost, J.P.; Expert, D.; Van Gijsegem, F.; Barras, F. The minimal gene set member msrA, encoding peptide methionine sulfoxide reductase, is a virulence determinant of the plant pathogen Erwinia chrysanthemi (1999), Proc. Natl. Acad. Sci. USA, 96, 887-892.
[Cabreiro 2009] Cabreiro, F.; Picot, C.R.; Perichon, M.; Friguet, B.; Petropoulos, I. Overexpression of methionine sulfoxide reductases A and B2 protects MOLT-4 cells against zinc-induced oxidative stress (2009), Antioxid. Redox Signal., 11, 215-225.
[Boschi-Muller 2008] Boschi-Muller, S.; Gand, A.; Branlant, G. The methionine sulfoxide reductases: Catalysis and substrate specificities (2008), Arch. Biochem. Biophys., 474, 266-273.
[Kim 2007] Kim, H.Y.; Gladyshev, V.N. Methionine sulfoxide reductases: selenoprotein forms and roles in antioxidant protein repair in mammals (2007), Biochem. J., 407, 321-329.
[Fukushima 2007] Fukushima, E.; Shinka, Y.; Fukui, T.; Atomi, H.; Imanaka, T. Methionine sulfoxide reductase from the hyperthermophilic archaeon Thermococcus kodakaraensis, an enzyme designed to function at suboptimal growth temperatures (2007), J. Bacteriol., 189, 7134-7144.
[Ranaivoson 2008] Ranaivoson, F.M.; Antoine, M.; Kauffmann, B.; Boschi-Müller, S.; Aubry, A.; Branlant, G.; Favier, F. A structural analysis of the catalytic mechanism of methionine sulfoxide reductase A from Neisseria meningitidis (2008), J. Mol. Biol., 377, 268-280.
[Wassef 2007] Wassef, R.; Haenold, R.; Hansel, A.; Brot, N.; Heinemann, S.H.; Hoshi, T. Methionine sulfoxide reductase A and a dietary supplement S-methyl-L-cysteine prevent Parkinsons-like symptoms (2007), J. Neurosci., 27, 12808-12816.
[Atack 2008] Atack, J.M.; Kelly, D.J. Contribution of the stereospecific methionine sulphoxide reductases MsrA and MsrB to oxidative and nitrosative stress resistance in the food-borne pathogen Campylobacter jejuni (2008), Microbiology, 154, 2219-2230.
[Le 2009] Le, H.T.; Chaffotte, A.F.; Demey-Thomas, E.; Vinh, J.; Friguet, B.; Mary, J. Impact of hydrogen peroxide on the activity, structure, and conformational stability of the oxidized protein repair enzyme methionine sulfoxide reductase A (2009), J. Mol. Biol., 393, 58-66.
[Kim 2009] Kim, H.Y.; Zhang, Y.; Lee, B.C.; Kim, J.R.; Gladyshev, V.N. The selenoproteome of Clostridium sp. OhILAs: characterization of anaerobic bacterial selenoprotein methionine sulfoxide reductase A (2009), Proteins, 74, 1008-1017.
[Kwak 2010] Kwak, G.H.; Choi, S.H.; Kim, H.Y. Dimethyl sulfoxide elevates hydrogen peroxide-mediated cell death in Saccharomyces cerevisiae by inhibiting the antioxidant function of methionine sulfoxide reductase A (2010), BMB Rep., 43, 622-628.
[Arias 2010] Arias, D.G.; Cabeza, M.S.; Erben, E.D.; Carranza, P.G.; Lujan, H.D.; Tellez Inon, M.T.; Iglesias, A.A.; Guerrero, S.A. Functional characterization of methionine sulfoxide reductase A from Trypanosoma spp. (2010), Free Radic. Biol. Med., 50, 37-46.
[Kwak 2012] Kwak, G.H.; Hwang, K.Y.; Kim, H.Y. Analyses of methionine sulfoxide reductase activities towards free and peptidyl methionine sulfoxides (2012), Arch. Biochem. Biophys., 527, 1-5.
[Couturier 2012] Couturier, J.; Vignols, F.; Jacquot, J.P.; Rouhier, N. Glutathione- and glutaredoxin-dependent reduction of methionine sulfoxide reductase A (2012), FEBS Lett., 586, 3894-3899.
[Lim 2013] Lim, J.C.; Kim, G.; Levine, R.L. Stereospecific oxidation of calmodulin by methionine sulfoxide reductase A (2013), Free Radic. Biol. Med., 61C, 257-264.
[Dai 2012] Dai, C.; Han, W.; Wang, M.H. Two highly homologous methionine sulfoxide reductase A from tomato (Solanum lycopersicum), exhibit distinct catalytic properties (2012), Protein J., 31, 285-292.
[Liu 2013] Liu, L.; Wang, M.H. Expression and biological properties of a novel methionine sulfoxide reductase A in tobacco (Nicotiana tabacum) (2013), Protein J., 32, 266-274.
[Lee 2014] Lee, E.H.; Kwak, G.H.; Kim, M.J.; Kim, H.Y.; Hwang, K.Y. Structural analysis of 1-Cys type selenoprotein methionine sulfoxide reductase A (2014), Arch. Biochem. Biophys., 545, 1-8 .
[Kim 2016] Kim, G.; Levine, R.L. A methionine residue promotes hyperoxidation of the catalytic cysteine of mouse methionine sulfoxide reductase A (2016), Biochemistry, 55, 3586-3593 .
[Han 2016] Han, A.R.; Kim, M.J.; Kwak, G.H.; Son, J.; Hwang, K.Y.; Kim, H.Y. Essential role of the linker region in the higher catalytic efficiency of a bifunctional MsrA-MsrB fusion protein (2016), Biochemistry, 55, 5117-5127 .
[Zhu 2016] Zhu, Q.; El-Mergawy, R.G.; Zhou, Y.; Chen, C.; Heinemann, S.H.; Schoenherr, R.; Robaa, D.; Sippl, W.; Scriba, G.K. Stereospecific capillary electrophoresis assays using pentapeptide substrates for the study of Aspergillus nidulans methionine sulfoxide reductase A and mutant enzymes (2016), Electrophoresis, 37, 2083-2090 .
[Lee 2015] Lee, E.H.; Lee, K.; Kwak, G.H.; Park, Y.S.; Lee, K.J.; Hwang, K.Y.; Kim, H.Y. Evidence for the dimerization-mediated catalysis of methionine sulfoxide reductase A from Clostridium oremlandii (2015), PLoS ONE, 10, e0131523 .
[Kim 2021] Kim, S.; Lee, K.; Park, S.H.; Kwak, G.H.; Kim, M.S.; Kim, H.Y.; Hwang, K.Y. Structural insights into a bifunctional peptide methionine sulfoxide reductase MsrA/B fusion protein from Helicobacter pylori (2021), Antioxidants (Basel), 10, 389 .
[Sasoni 2021] Sasoni, N.; Hartman, M.; Guerrero, S.; Iglesias, A.; Arias, D. Functional characterization of methionine sulfoxide reductases from Leptospira interrogans (2021), Biochim. Biophys. Acta Proteins Proteom., 1869, 140575 .
[Peng 2018] Peng, L.; Wen, Y.; Chen, Y.; Yuan, Z.; Zhou, Y.; Cheng, X.; Chen, Y.; Yang, J. Biocatalytic preparation of chiral sulfoxides through asymmetric reductive resolution by methionine sulfoxide reductase A (2018), ChemCatChem, 10, 3284-3290 .
[Guerrero 2017] Guerrero, S.A.; Arias, D.G.; Cabeza, M.S.; Law, M.C.Y.; DAmico, M.; Kumar, A.; Wilkinson, S.R. Functional characterisation of the methionine sulfoxide reductase repertoire in Trypanosoma brucei (2017), Free Radic. Biol. Med., 112, 524-533 .
[Yang 2019] Yang, J.; Wen, Y.; Peng, L.; Chen, Y.; Cheng, X.; Chen, Y. Identification of MsrA homologues for the preparation of (R)-sulfoxides at high substrate concentrations (2019), Org. Biomol. Chem., 17, 3381-3388 .